Caption: Differential metabolites between T6_F vs. T6_C are located in oxidative phosphorylation. Red dots indicate upregulated in oxidative phosphorylation and blue dots indicates downregulated in oxidative phosphorylation. The originated figure from KEGG pathway database.
Paper: Gas Chromatography-Mass Spectrometry Based Midgut Metabolomics Reveals the Metabolic Perturbations under NaF Stress in Bombyx mori. Gang Li, et al. Insects. 2020 Jan;11(1):17. PMC7023488, F4
Pathway figure: Differential metabolites between T6_F vs
